Drug: Freeze-dried human blood-coagulation factor VIII
KEGG drug D08798
Also called: Conco-eight-HT (TN)

Efficacy:
Bleeding suppressant, Replenisher (coagulation factor)

Targets:
F8* [HSA_VAR:2157v1]
VWF* [HSA_VAR:7450v1]

Pathways of the targets:
Complement and coagulation cascades (hsa04610)
Platelet activation (hsa04611)

Networks:
Coagulation cascade (nt06514)

Class:
Blood modifier agent
DG02016  Hemostatics
DG02014  Blood coagulation accelerant
DG02013  Blood coagulation factor

Classification:
Anatomical Therapeutic Chemical (ATC) classification > B BLOOD AND BLOOD FORMING ORGANS > B02 ANTIHEMORRHAGICS > B02B VITAMIN K AND OTHER HEMOSTATICS > B02BD Blood coagulation factors > B02BD02 Coagulation factor VIII
Therapeutic category of drugs in Japan > 6  Agents against pathologic organisms and parasites > 63  Biological preparations > 634  Human blood preparations > 6343  Plasma preparations
Drug groups > Blood modifier agent > DG02016  Hemostatics > DG02014  Blood coagulation accelerant > DG02013  Blood coagulation factor > DG00170  Blood coagulation factor VIII
Target-based classification of drugs > Not elsewhere classified > Organismal systems > Complement and coagulation > F8* [HSA_VAR:2157v1]
Target-based classification of drugs > Not elsewhere classified > Organismal systems > Complement and coagulation > VWF* [HSA_VAR:7450v1]

Comment:
See coagulation factor VIII
Therapeutic category: 6343
ATC code: B02BD02
Chemical structure group: DG00170
Product (DG00170): D08798<JP> D05409<JP> D10227<JP> D10539<JP> D10758<JP> D10759<JP> D10760<JP> D10771<JP> D10818<JP> D10831<JP> D10842<JP> D12441<JP>

Cross-references:
PubChem: 96025481
